ModelSEED model template for Gram-positive bacteria, version 7. Each reaction is followed by the functional roles that bring it into a model.

H2O + Dolichyl phosphate => Phosphate + H+ + Dolichol (rxn05912; conditional)
CTP + Dolichol => CDP + Dolichyl phosphate (rxn05920; conditional)
GDP-mannose + Dolichyl phosphate <=> GDP + Dolichyl phosphate D-mannose (rxn05918; conditional)

These steps belong to the pathway N-Glycan biosynthesis.